A compound

## Properties
Formula: C12H8O4
Exact mass: 216.0423
Mol weight: 216.19

## Reactions
S-Adenosyl-L-methionine + Bergaptol <=> S-Adenosyl-L-homocysteine + this compound (R02882, EC 2.1.1.69)
this compound <=> Bergamottin (R12882)
this compound <=> 8-Hydroxybergapten (R12891)

## Pathways
Biosynthesis of various plant secondary metabolites (map00999)
Biosynthesis of phenylpropanoids (map01061)
Biosynthesis of secondary metabolites (map01110)

## Classification
Phytochemical compounds > Phenylpropanoids > Coumarins > Furanocoumarins

The compound described above: Bergapten
KEGG compound C01557
Also called: 5-Methoxypsoralen; O-Methylbergaptol; 5-Methoxyfuranocoumarin

## Comment
Same as: D07521

## Cross-references
CAS: 484-20-8
PubChem: 4715
ChEBI: 18293
KNApSAcK: C00000575
J-GLOBAL: J12.563F
